Candidate Homo sapiens genes, from OCR of the figure and alias matching: NANOG, HOXB4, CTNNB1, MSC
Candidate Mus musculus genes, from OCR of the figure and alias matching: Nanog, Hoxb4, Ctnnb1, Msc

Caption: Biogenesis of exosomes and their role in maintaining stemness: exosome formation follows the endocytic-exocytic pathway, which is initiated upon receiving extrinsic or intrinsic signals in a context-dependent manner, i.e., in response to either a disease signal or a reparative signal related to tissue injury. The regions of plasma membrane enriched in lipid-raft microdomains (red bars) are inveginated, resulting in the formation of early endosomes and their maturation into late endosomes (steps 1–3), with a series of changes occurring under the influence of multicomponent sorting machinery []. Multivesicular bodies (MVBs) fuse with the plasma membrane and secrete exosomes outwardly; these exosomes may interact with resident cells and may facilitate stemness, i.e., self-renewal, clonal expansion, differentiation, and repair. MSCs, mesenchymal stem cells
Paper: Stem cell-derived exosomes: roles in stromal remodeling, tumor progression, and cancer immunotherapy. Farah Fatima, et al. Chin J Cancer. 2015;34:46. PMC4593342, F1
Pathway figure: Stem cell-derived exosomes: roles in stromal remodeling, tumor progression, and cancer immunotherapy.
